Reactome pathways displayed in Figure  were converted into a functional interaction network using FI network view
Meta Analysis of Human AlzGene Database: Benefits and Limitations of Using C. elegans for the Study of Alzheimer's Disease and Co-morbid Conditions. Behrad Vahdati Nia, et al. Front Genet. 2017;8:55. PMC5427079, F6

The Reactome pathways displayed in Figure were converted into a functional interaction network using FI network view. Sub-pathways within the original pathway diagrams were extracted into the FI network as well. Hit genes are displayed in a thick purple border in the FI network view for a hit pathway. (A) Lipid digestions, mobilization, and transport. (B) Metabolism of vitamins and cofactors. (C) Platelet activation, signaling, and aggregation. (D) Signaling by NOTCH4.

Candidate Homo sapiens genes, from OCR of the figure and alias matching: APOA2, GPC4, CTRB2, TCN1, MTTP, GPC2, SDC2, LIPC, LMF2, APOF, A2M, CETP, CTRC, AMN, MAPT
